# PLZF-RARA fusion to transcriptional activtion
KEGG network element N00110, Homo sapiens
Type: Variant

Definition
PLZF-RARA => (JUP,CCNA1,MYC)

Steps
1) PLZF-RARA (ZBTB16*) induces expression of (JUP,CCNA1,MYC).

Variants
* 7704v1 (PLZF-RARA)  PLZF-RARA fusion

Genes
* ZBTB16; zinc finger and BTB domain containing 16 (GeneID 7704)
* JUP; junction plakoglobin (GeneID 3728)
* CCNA1; cyclin A1 (GeneID 8900)
* MYC; MYC proto-oncogene, bHLH transcription factor (GeneID 4609)

Network maps
* Acute myeloid leukemia (nt06275)
* Transcription (cancer) (nt06240)

Pathways
* Acute myeloid leukemia (hsa05221)

Diseases
* Acute myeloid leukemia (H00003)

References
* Muller-Tidow C et al. Translocation products in acute myeloid leukemia activate the Wnt signaling pathway in hematopoietic cells. Mol Cell Biol 24:2890-904 (2004) doi:10.1128/MCB.24.7.2890-2904.2004
* Alcalay M et al. Common themes in the pathogenesis of acute myeloid leukemia. Oncogene 20:5680-94 (2001) doi:10.1038/sj.onc.1204642
* Muller C et al. The aberrant fusion proteins PML-RAR alpha and PLZF-RAR alpha contribute to the overexpression of cyclin A1 in acute promyelocytic leukemia. Blood 96:3894-9 (2000)
* Rice KL et al. Comprehensive genomic screens identify a role for PLZF-RARalpha as a positive regulator of cell proliferation via direct regulation of c-MYC. Blood 114:5499-511 (2009) doi:10.1182/blood-2009-03-206524
